Pathway figure: Rapid progress for non-nuclear estrogen receptor signaling
Paper: Rapid progress for non-nuclear estrogen receptor signaling. Michael E. Mendelsohn, et al. J Clin Invest. 2010 Jul 1;120(7):2277-2279. PMC2898619, F1

Caption: ERs are ligand-activated transcription factors that translocate to the nucleus upon estrogen binding and regulate gene expression. Classically, the hormone-bound receptor dimerizes and binds to specific DNA sequences called estrogen response elements (ERE), displacing corepressors (CoR) from the DNA, recruiting coactivator (CoA) proteins, and activating gene expression. ERs can also be transcriptionally activated via ligand-independent pathways in which growth factor receptor (GFR) activation leads to activation of specific kinases that directly phosphorylate the ER, again leading to altered gene expression, either directly by the ER or via ER interactions with other transcription factors (TFs). In the current issue of the JCI, Chambliss and colleagues demonstrate the in vivo importance of a long-recognized third signaling pathway mediated by non-nuclear ERs in ECs (). In this pathway, estrogen induces a subpopulation of cell membrane–associated ERs to form a signaling complex that results in rapid activation of specific kinases, which in turn phosphorylate and enzymatically activate eNOS.
